The programmed death-1 receptor pathway
Renal cell carcinoma: a review of biology and pathophysiology. Shahzaib Nabi, et al. F1000Res. 2018;7:307. PMC5850086, F3

Recognition of foreign or tumor antigens normally results in the activation of CD8 T cells, leading to the killing of viruses or bacteria or the lysis of tumor cells. The programmed death-1 (PD-1) receptor is a cell membrane protein present on the surface of CD8 T cells, which, upon interacting with PD-L1 and PD-L2 on the surface of tumor cells, results in the suppression of the cytotoxic immune response, leading to tumor escape.IFN, interferon; IL-2, interleukin-2; MHC, major histocompatibility complex; PD-1, programmed death-1; PD-L1, programmed death ligand-1; TCR, T-cell receptor.
